Relations of Homo sapiens ACP7 in Comparative Toxicogenomics Database, through Pathway Commons

ACP7 is affected by Arsenic [PMID 32525701]; BKM120 [PMID 36139627]; Lactic Acid [PMID 30851411]; benzo[a]pyrene [PMID 27901495]; dioxygen [PMID 26516004]; silicon dioxide [PMID 34973136]; sotorasib [PMID 36139627]; temozolomide [PMID 31758290]; titanium dioxide [PMID 34973136]; trametinib [PMID 36139627].